Pathway: 2-deoxy-D-ribose 1-phosphate degradation
Organism: Staphylococcus aureus (strain JH9)

Class: Carbohydrate degradation

Sub-pathway: D-glyceraldehyde 3-phosphate and acetaldehyde from 2-deoxy-alpha-D-ribose 1-phosphate
Step 1 of 2: Phosphopentomutase, gene deoB (SaurJH9_0125), UniProt A5IP09, EC 5.4.2.7
  2-deoxy-alpha-D-ribose 1-phosphate = 2-deoxy-D-ribose 5-phosphate [RHEA:27658]
  alpha-D-ribose 1-phosphate = D-ribose 5-phosphate [RHEA:18793]
  Cofactors: Mn(2+)
  Location: Cytoplasm
  Function: Isomerase that catalyzes the conversion of deoxy-ribose 1-phosphate (dRib-1-P) and ribose 1-phosphate (Rib-1-P) to deoxy-ribose 5-phosphate (dRib-5-P) and ribose 5-phosphate (Rib-5-P), respectively.
  Evidence for the pathway: by sequence model
